Reaction: D-Glyceraldehyde 3-phosphate + H2O + NADP+ <-> H+ + NADPH + 3-Phospho-D-glycerate (SABIO-RK)

Apium graveolens: glyceraldehyde-3-phosphate dehydrogenase (NADP+) (EC 1.2.1.9).
  - H2O + NADP+ + D-Glyceraldehyde 3-phosphate => 3-Phospho-D-glycerate + H+ + NADPH; rate law Michaelis-Menten; pH 7.7, 30 °C; concentration(unknown compound) 0.0004 mg/ml, concentration(D-Glyceraldehyde 3-phosphate) 0.0001 M, Km(NADP+) 6.8e-06 M, concentration(NADP+) 2.5e-06 to 0.0001 M
  - H2O + NADP+ + D-Glyceraldehyde 3-phosphate => NADPH + 3-Phospho-D-glycerate + H+; rate law Michaelis-Menten; pH 7.7, 30 °C; concentration(NADP+) 0.0001 M, concentration(D-Glyceraldehyde 3-phosphate) 2.5e-06 to 0.00015 M, Km(D-Glyceraldehyde 3-phosphate) 2.9e-05 M, concentration(unknown compound) 0.0004 mg/ml
  - D-Glyceraldehyde 3-phosphate + H2O + NADP+ => H+ + NADPH + 3-Phospho-D-glycerate; rate law Noncompetitive product inhibition; pH 7.7, 30 °C; concentration(unknown compound) 0.0004 mg/ml, Ki(3-Phospho-D-glycerate) 0.0037 M, concentration(D-Glyceraldehyde 3-phosphate) 0.0001 M, concentration(3-Phospho-D-glycerate) 0 to 0.0025 M, concentration(NADP+) 1e-05 to 3.3e-05 M
  - D-Glyceraldehyde 3-phosphate + NADP+ + H2O => NADPH + H+ + 3-Phospho-D-glycerate; rate law Competitive inhibition; pH 7.7, 30 °C; concentration(NADP+) 1e-05 to 5e-05 M, concentration(D-Glyceraldehyde 3-phosphate) 0.0001 M, Ki(ATP) 0.00055 M, concentration(unknown compound) 0.0004 mg/ml, concentration(ATP) 0 to 0.0025 M
  - H2O + NADP+ + D-Glyceraldehyde 3-phosphate => 3-Phospho-D-glycerate + H+ + NADPH; rate law Competitive inhibition; pH 7.7, 30 °C; concentration(unknown compound) 0.0004 mg/ml, Ki(ATP) 0.00063 M, concentration(ATP) 0 to 0.0025 M, concentration(NADP+) 0.0001 M, concentration(D-Glyceraldehyde 3-phosphate) 5e-06 to 4e-05 M
Apium graveolens: glyceraldehyde-3-phosphate dehydrogenase (NADP+) (EC 1.2.1.9), Q9SNX8.
  - H2O + NADP+ + D-Glyceraldehyde 3-phosphate => H+ + NADPH + 3-Phospho-D-glycerate; tissue leaf; inhibited by L-Glyceraldehyde 3-phosphate; rate law Competitive inhibition; pH 8.5, 30 °C; Ki(L-Glyceraldehyde 3-phosphate) 5.5e-06 M, concentration(D-Glyceraldehyde 3-phosphate) 1e-05 to 0.005 M, concentration(NADP+) 0.00011 M, concentration(L-Glyceraldehyde 3-phosphate) 0 to 3.9e-05 M
  - NADP+ + D-Glyceraldehyde 3-phosphate + H2O => 3-Phospho-D-glycerate + H+ + NADPH; tissue leaf; inhibited by 3-Aminopyridine adenine dinucleotide phosphate; rate law Competitive inhibition; pH 8.5, 30 °C; Vmax/Km(NADP+) 1.67e+07 M^-1 s^-1, Km(NADP+) 7e-06 M, concentration(D-Glyceraldehyde 3-phosphate) 0.0012 M, Ki(3-Aminopyridine adenine dinucleotide phosphate) 4.5e-07 M, concentration(NADP+) 1e-06 to 0.0005 M, Vmax 0.0005833 katal g^-1, concentration(3-Aminopyridine adenine dinucleotide phosphate) 0 to 0.002 M
  - H2O + D-Glyceraldehyde 3-phosphate + NADP+ => NADPH + 3-Phospho-D-glycerate + H+; tissue leaf; inhibited by Thionicotinamide adenine dinucleotide phosphate; rate law Competitive inhibition; pH 8.5, 30 °C; Km(NADP+) 7, concentration(D-Glyceraldehyde 3-phosphate) 0.0012 M, concentration(Thionicotinamide adenine dinucleotide phosphate) 0 to 0.002 M, Ki(Thionicotinamide adenine dinucleotide phosphate) 3.4e-07 M, Vmax 0.0005833 katal g^-1, concentration(NADP+) 1e-06 to 0.0005 M, Vmax/Km(NADP+) 1.67e+07 M^-1 s^-1
  - D-Glyceraldehyde 3-phosphate + NADP+ + H2O => 3-Phospho-D-glycerate + H+ + NADPH; tissue leaf; inhibited by L-Glyceraldehyde 3-phosphate; rate law Noncompetitive inhibition; pH 8.5, 30 °C; Ki(L-Glyceraldehyde 3-phosphate) 3.7e-05 M, concentration(NADP+) 0.00011 M, concentration(D-Glyceraldehyde 3-phosphate) 1e-05 to 0.005 M, concentration(L-Glyceraldehyde 3-phosphate) 7.6e-05 M
  - D-Glyceraldehyde 3-phosphate + NADP+ + H2O => 3-Phospho-D-glycerate + H+ + NADPH; tissue leaf; inhibited by Glycerol 2-phosphate; rate law Competitive inhibition; pH 8.5, 30 °C; concentration(NADP+) 0.00011 M, concentration(Glycerol 2-phosphate) 0 to 0.002 M, concentration(D-Glyceraldehyde 3-phosphate) 1e-05 to 0.005 M, Ki(Glycerol 2-phosphate) 0.000339 M
  - D-Glyceraldehyde 3-phosphate + H2O + NADP+ => 3-Phospho-D-glycerate + H+ + NADPH; tissue leaf; inhibited by alpha-Glycerophosphate; rate law Competitive inhibition; pH 8.5, 30 °C; concentration(D-Glyceraldehyde 3-phosphate) 1e-05 to 0.005 M, concentration(alpha-Glycerophosphate) 0 to 0.002 M, Ki(alpha-Glycerophosphate) 0.00045 M, concentration(NADP+) 0.00011 M
  - D-Glyceraldehyde 3-phosphate + NADP+ + H2O => 3-Phospho-D-glycerate + NADPH + H+; tissue leaf; inhibited by L-alpha-Glycerophosphate; rate law Competitive inhibition; pH 8.5, 30 °C; concentration(D-Glyceraldehyde 3-phosphate) 1e-05 to 0.005 M, concentration(L-alpha-Glycerophosphate) 0 to 0.002 M, Ki(L-alpha-Glycerophosphate) 0.00094 M, concentration(NADP+) 0.00011 M
  - NADP+ + H2O + D-Glyceraldehyde 3-phosphate => H+ + NADPH + 3-Phospho-D-glycerate; tissue leaf; inhibited by Glyceraldehyde; rate law Competitive inhibition; pH 8.5, 30 °C; Ki(Glyceraldehyde) 0.00105 M, concentration(NADP+) 0.00011 M, concentration(D-Glyceraldehyde 3-phosphate) 1e-05 to 0.005 M, concentration(Glyceraldehyde) 0 to 0.002 M
  - NADP+ + D-Glyceraldehyde 3-phosphate + H2O => H+ + NADPH + 3-Phospho-D-glycerate; tissue leaf; rate law Competitive product inhibition; pH 8.5, 30 °C; concentration(NADP+) 0.00011 M, Ki(3-Phospho-D-glycerate) 0.000525 M, concentration(D-Glyceraldehyde 3-phosphate) 1e-05 to 0.005 M, concentration(3-Phospho-D-glycerate) 0 to 0.002 M
Apium graveolens: glyceraldehyde-3-phosphate dehydrogenase (NADP+) (EC 1.2.1.9), Q9SNX8. Source: NADPH supply and mannitol biosynthesis. Characterization, cloning, and regulation of the non-reversible glyceraldehyde-3-phosphate dehydrogenase in celery leaves (PMID 10982446).
  - H2O + D-Glyceraldehyde 3-phosphate + NADP+ => H+ + 3-Phospho-D-glycerate + NADPH; tissue leaf; rate law Mixed product inhibition; pH 7.7, 30 °C; concentration(unknown compound) 0.0004 mg/ml, concentration(NADP+) 5e-06 to 4e-05 M, concentration(D-Glyceraldehyde 3-phosphate) 0.0001 M, concentration(NADPH) 0 to 4e-05 M, Ki(NADPH) 7.3e-06 to 9.1e-06 M
  - NADP+ + D-Glyceraldehyde 3-phosphate + H2O => 3-Phospho-D-glycerate + H+ + NADPH; tissue leaf; rate law Competitive product inhibition; pH 7.7, 30 °C; Ki(3-Phospho-D-glycerate) 0.00068 to 0.00075 M, concentration(unknown compound) 0.0004 mg/ml, concentration(D-Glyceraldehyde 3-phosphate) 5e-06 to 0.0001 M, concentration(NADP+) 0.0001 M, concentration(3-Phospho-D-glycerate) 0 to 0.005 M
  - H2O + NADP+ + D-Glyceraldehyde 3-phosphate => H+ + NADPH + 3-Phospho-D-glycerate; tissue leaf
Arachis hypogaea: glyceraldehyde-3-phosphate dehydrogenase (NADP+) (EC 1.2.1.9), F8UX79. Source: Nonreversible d-Glyceraldehyde 3-Phosphate Dehydrogenase of Plant Tissues (PMID 16658509).
  - H2O + D-Glyceraldehyde 3-phosphate + NADP+ => NADPH + 3-Phospho-D-glycerate + H+; tissue cotyledon; rate law Michaelis-Menten; pH 7.7; concentration(D-Glyceraldehyde 3-phosphate) 0 to 5e-05 M, concentration(NADP+) 0.0002 M, Km(D-Glyceraldehyde 3-phosphate) 2.5e-05 M
  - H2O + NADP+ + D-Glyceraldehyde 3-phosphate => H+ + 3-Phospho-D-glycerate + NADPH; tissue cotyledon; rate law Michaelis-Menten; pH 7.7; concentration(D-Glyceraldehyde 3-phosphate) 2.5e-05 M, Km(NADP+) 5e-06 M, concentration(NADP+) 0 to 0.0001 M
  - D-Glyceraldehyde 3-phosphate + NADP+ + H2O => H+ + NADPH + 3-Phospho-D-glycerate; tissue cotyledon; inhibited by D-Erythrose 4-phosphate
  - NADP+ + D-Glyceraldehyde 3-phosphate + H2O => NADPH + H+ + 3-Phospho-D-glycerate; tissue cotyledon; inhibited by L-Glyceraldehyde 3-phosphate
  - H2O + D-Glyceraldehyde 3-phosphate + NADP+ => H+ + NADPH + 3-Phospho-D-glycerate; tissue cotyledon; inhibited by 3-Phosphohydroxypyruvate
Chlamydomonas reinhardtii: enzyme.
  - NADP+ + D-Glyceraldehyde 3-phosphate + H2O => 3-Phospho-D-glycerate + NADPH + H+; pH 8.5, 30 °C; concentration(NADP+) 0 to 0.0004 M, concentration(D-Glyceraldehyde 3-phosphate) 0 to 0.001 M, Km(D-Glyceraldehyde 3-phosphate) 5.1e-05 M, Km(NADP+) 9.8e-06 M, specific enz. activity 0.0001333 mol s^-1 g^-1
  - D-Glyceraldehyde 3-phosphate + NADP+ + H2O => NADPH + 3-Phospho-D-glycerate + H+; pH 7, 30 °C; Km(D-Glyceraldehyde 3-phosphate) 3.2e-05 M, Km(NADP+) 1.1e-05 M, concentration(D-Glyceraldehyde 3-phosphate) 0 to 0.001 M, concentration(NADP+) 0 to 0.0004 M
  - H2O + D-Glyceraldehyde 3-phosphate + NADP+ => H+ + 3-Phospho-D-glycerate + NADPH; rate law Competitive product inhibition; pH 8.5, 30 °C; Ki(NADPH) 7.8e-05 M, Ki(3-Phospho-D-glycerate) 0.0012 M
  - H2O + NADP+ + D-Glyceraldehyde 3-phosphate => NADPH + H+ + 3-Phospho-D-glycerate; inhibited by L-Glyceraldehyde 3-phosphate; rate law Noncompetitive inhibition; pH 8.5, 30 °C; Ki(L-Glyceraldehyde 3-phosphate) 4.8e-05 M
Clostridium acetobutylicum: glyceraldehyde-3-phosphate dehydrogenase (NADP+) (EC 1.2.1.9).
  - D-Glyceraldehyde 3-phosphate + H2O + NADP+ => 3-Phospho-D-glycerate + H+ + NADPH; rate law Michaelis-Menten; recombinant; pH 8.5, 25 °C; Km(NADP+) 0.0002 ± 5e-05 M, concentration(D-Glyceraldehyde 3-phosphate) 0.0002 M, Vmax 0.001313 mol s^-1 g^-1, concentration(NADP+) 0 to 0.001 M
  - NADP+ + H2O + D-Glyceraldehyde 3-phosphate => H+ + 3-Phospho-D-glycerate + NADPH; rate law Michaelis-Menten; recombinant; pH 8.5, 25 °C; concentration(NADP+) 0.001 M, Km(D-Glyceraldehyde 3-phosphate) 0.000545 ± 0.0001 M, Vmax 0.001313 mol s^-1 g^-1, concentration(D-Glyceraldehyde 3-phosphate) 0 to 0.001 M
Pisum sativum: glyceraldehyde-3-phosphate dehydrogenase (NADP+) (EC 1.2.1.9), GAPN (P81406). Source: Nonreversible d-Glyceraldehyde 3-Phosphate Dehydrogenase of Plant Tissues (PMID 16658509).
  - D-Glyceraldehyde 3-phosphate + NADP+ + H2O => 3-Phospho-D-glycerate + H+ + NADPH; tissue shoot; rate law Michaelis-Menten; pH 7.7; concentration(unknown compound) 0.022 to 0.044 mg/ml, concentration(D-Glyceraldehyde 3-phosphate) 0 to 5e-05 M, concentration(NADP+) 0.0002 M, Km(D-Glyceraldehyde 3-phosphate) 2.2e-05 M
  - NADP+ + D-Glyceraldehyde 3-phosphate + H2O => H+ + 3-Phospho-D-glycerate + NADPH; tissue shoot; rate law Michaelis-Menten; pH 7.7; concentration(D-Glyceraldehyde 3-phosphate) 2.5e-05 M, concentration(unknown compound) 0.022 to 0.044 mg/ml, concentration(NADP+) 0 to 0.0001 M, Km(NADP+) 3.3e-06 M
  - NADP+ + D-Glyceraldehyde 3-phosphate + H2O => 3-Phospho-D-glycerate + H+ + NADPH; tissue shoot; rate law Michaelis-Menten; pH 7.7; concentration(unknown compound) 0.022 to 0.044 mg/ml, Km(D-Glyceraldehyde 3-phosphate) 1.8e-05 M, concentration(D-Glyceraldehyde 3-phosphate) 0 to 5e-05 M, concentration(NADP+) 0.0002 M
  - D-Glyceraldehyde 3-phosphate + NADP+ + H2O => NADPH + 3-Phospho-D-glycerate + H+; tissue shoot; rate law Michaelis-Menten; pH 7.7; concentration(unknown compound) 0.022 to 0.044 mg/ml, concentration(D-Glyceraldehyde 3-phosphate) 2.5e-05 M, concentration(NADP+) 0 to 0.0001 M, Km(NADP+) 3.5e-06 M
  - H2O + NADP+ + D-Glyceraldehyde 3-phosphate => NADPH + H+ + 3-Phospho-D-glycerate; tissue cotyledon; rate law Michaelis-Menten; pH 7.7; concentration(D-Glyceraldehyde 3-phosphate) 0 to 5e-05 M, Km(D-Glyceraldehyde 3-phosphate) 1.7e-05 M, concentration(NADP+) 0.0002 M
  - NADP+ + H2O + D-Glyceraldehyde 3-phosphate => H+ + NADPH + 3-Phospho-D-glycerate; tissue cotyledon; rate law Michaelis-Menten; pH 7.7; Km(NADP+) 2.3e-06 M, concentration(NADP+) 0 to 0.0001 M, concentration(D-Glyceraldehyde 3-phosphate) 2.5e-05 M
  - D-Glyceraldehyde 3-phosphate + NADP+ + H2O => 3-Phospho-D-glycerate + H+ + NADPH; tissue shoot; inhibited by D-Erythrose 4-phosphate
  - H2O + D-Glyceraldehyde 3-phosphate + NADP+ => 3-Phospho-D-glycerate + NADPH + H+; tissue shoot; inhibited by L-Glyceraldehyde 3-phosphate
  - NADP+ + D-Glyceraldehyde 3-phosphate + H2O => H+ + NADPH + 3-Phospho-D-glycerate; tissue shoot; inhibited by 3-Phosphohydroxypyruvate
  - H2O + NADP+ + D-Glyceraldehyde 3-phosphate => H+ + NADPH + 3-Phospho-D-glycerate; tissue shoot; inhibited by 2-Phosphoglycolate
  - NADP+ + H2O + D-Glyceraldehyde 3-phosphate => NADPH + 3-Phospho-D-glycerate + H+; tissue shoot; inhibited by L-Glyceraldehyde 3-phosphate; rate law Noncompetitive inhibition; pH 7.7; concentration(D-Glyceraldehyde 3-phosphate) 4e-06 to 5e-05 M, concentration(L-Glyceraldehyde 3-phosphate) 0 to 3.3e-05 M, Ki(L-Glyceraldehyde 3-phosphate) 2.2e-05 M, concentration(NADP+) 0.0002 M
Spinacia oleracea: glyceraldehyde-3-phosphate dehydrogenase (NADP+) (EC 1.2.1.9). Source: Purification and kinetic and structural properties of spinach leaf NADP-dependent nonphosphorylating glyceraldehyde-3-phosphate dehydrogenase (PMID 3341766).
  - NADP+ + H2O + D-Glyceraldehyde 3-phosphate => H+ + 3-Phospho-D-glycerate + NADPH; tissue leaf; rate law Rapid equilibrium random Bi Bi; pH 8.5, 30 °C; concentration(D-Glyceraldehyde 3-phosphate) 1.5e-05 to 0.0002 M, Km(D-Glyceraldehyde 3-phosphate) 3.1e-05 M, Vmax 0.00027 mol s^-1 g^-1, Km(NADP+) 1.7e-05 M, concentration(NADP+) 7.5e-06 to 0.0001 M
  - NADP+ + D-Glyceraldehyde 3-phosphate + H2O => 3-Phospho-D-glycerate + H+ + NADPH; tissue leaf; rate law Competitive product inhibition for both substrates; pH 8.5, 30 °C; concentration(D-Glyceraldehyde 3-phosphate) 1e-05 to 0.0002 M, concentration(3-Phospho-D-glycerate) 0.003 M, Ki(3-Phospho-D-glycerate) 0.0006 M, concentration(NADP+) 0.0002 M
  - H2O + NADP+ + D-Glyceraldehyde 3-phosphate => NADPH + H+ + 3-Phospho-D-glycerate; tissue leaf; rate law Competitive product inhibition for both substrates; pH 8.5, 30 °C; Ki(3-Phospho-D-glycerate) 0.0016 M, concentration(3-Phospho-D-glycerate) 0.003 M, concentration(NADP+) 1e-05 to 0.0002 M, concentration(D-Glyceraldehyde 3-phosphate) 0.001 M
  - D-Glyceraldehyde 3-phosphate + NADP+ + H2O => H+ + 3-Phospho-D-glycerate + NADPH; tissue leaf; rate law Competitive product inhibition for both substrates; pH 8.5, 30 °C; concentration(D-Glyceraldehyde 3-phosphate) 1e-05 to 0.0002 M, Ki(NADPH) 0.0002 M, concentration(NADP+) 0.0002 M, concentration(NADPH) 0.0002 M
  - NADP+ + D-Glyceraldehyde 3-phosphate + H2O => 3-Phospho-D-glycerate + NADPH + H+; tissue leaf; rate law Competitive product inhibition for both substrates; pH 8.5, 30 °C; Ki(NADPH) 4.5e-05 M, concentration(NADPH) 0.0002 M, concentration(D-Glyceraldehyde 3-phosphate) 0.001 M, concentration(NADP+) 1e-05 to 0.0002 M
Streptococcus mutans: glyceraldehyde-3-phosphate dehydrogenase (NADP+) (EC 1.2.1.9).
  - NADP+ + D-Glyceraldehyde 3-phosphate + H2O => 3-Phospho-D-glycerate + H+ + NADPH; rate law Michaelis-Menten; pH 8.25, 30 °C; Km(D-Glyceraldehyde 3-phosphate) 0.00014 M, concentration(unknown compound) 0.0005 mg/ml, concentration(NADP+) 0.001 M, Vmax 0.001017 mol s^-1 g^-1
  - NADP+ + D-Glyceraldehyde 3-phosphate + H2O => 3-Phospho-D-glycerate + NADPH + H+; rate law Competitive inhibition; recombinant; pH 9, 25 °C; concentration(NADP+) 0.001 M, Ki(Hydroxylamine) 0.0047 M, concentration(Hydroxylamine) 0 to 0.2 M, concentration(D-Glyceraldehyde 3-phosphate) 0.0002 M, concentration(unknown compound) 4e-07 M
  - D-Glyceraldehyde 3-phosphate + H2O + NADP+ => NADPH + 3-Phospho-D-glycerate + H+; rate law Michaelis-Menten; pH 9, 25 °C; kcat 68 s^-1
  - NADP+ + D-Glyceraldehyde 3-phosphate + H2O => NADPH + 3-Phospho-D-glycerate + H+; pH 8.2, 10 °C; concentration(NADP+) 0.001 M, Km(D-Glyceraldehyde 3-phosphate) 0.00049 M, concentration(D-Glyceraldehyde 3-phosphate) 0 to 0.0002 M, Km(D-Glyceraldehyde 3-phosphate) 4.6e-05 M
Streptococcus mutans: glyceraldehyde-3-phosphate dehydrogenase (NADP+) (EC 1.2.1.9), gapN (Q59931). Source: Engineered nonphosphorylating glyceraldehyde 3-phosphate dehydrogenase at position 268 binds hydroxylamine and hydrazine as acyl acceptors (PMID 11722561).
  - H2O + D-Glyceraldehyde 3-phosphate + NADP+ => 3-Phospho-D-glycerate + H+ + NADPH
  - H2O + NADP+ + D-Glyceraldehyde 3-phosphate => NADPH + H+ + 3-Phospho-D-glycerate; inhibited by Hydrazine; rate law Competitive inhibition; recombinant; pH 9, 25 °C; concentration(unknown compound) 4e-07 M, concentration(Hydrazine) 0 to 0.2 M, Ki(Hydrazine) 0.0063 M, concentration(NADP+) 0.001 M, concentration(D-Glyceraldehyde 3-phosphate) 0.0002 M
  - NADP+ + H2O + D-Glyceraldehyde 3-phosphate => 3-Phospho-D-glycerate + NADPH + H+; inhibited by Hydrazine
Streptococcus mutans: glyceraldehyde-3-phosphate dehydrogenase (NADP+) (EC 1.2.1.9), gapN (Q59931). Source: Characterization of the amino acids involved in substrate specificity of nonphosphorylating glyceraldehyde-3-phosphate dehydrogenase from Streptococcus mutans (PMID 12163495).
  - D-Glyceraldehyde 3-phosphate + NADP+ + H2O => H+ + 3-Phospho-D-glycerate + NADPH; rate law Michaelis-Menten; pH 8.5, 25 °C; concentration(D-Glyceraldehyde 3-phosphate) 5e-05 to 0.004 M, kcat 60 ± 1 s^-1, Km(D-Glyceraldehyde 3-phosphate) 4.6e-05 ± 1e-06 M, concentration(NADP+) 0.001 M
  - H2O + D-Glyceraldehyde 3-phosphate + NADP+ => H+ + NADPH + 3-Phospho-D-glycerate
  - H2O + D-Glyceraldehyde 3-phosphate + NADP+ => 3-Phospho-D-glycerate + H+ + NADPH
  - NADP+ + D-Glyceraldehyde 3-phosphate + H2O => 3-Phospho-D-glycerate + NADPH + H+
  - NADP+ + H2O + D-Glyceraldehyde 3-phosphate => H+ + NADPH + 3-Phospho-D-glycerate
  - H2O + NADP+ + D-Glyceraldehyde 3-phosphate => NADPH + H+ + 3-Phospho-D-glycerate; rate law Competitive substrate inhibition; pH 8.5, 25 °C; concentration(unknown compound) 1.6e-05 M, concentration(NADP+) 0.001 M, concentration(D-Glyceraldehyde 3-phosphate) 5e-05 to 0.004 M, Ki(D-Glyceraldehyde 3-phosphate) 0.00054 ± 2e-05 M
  - H2O + NADP+ + D-Glyceraldehyde 3-phosphate => NADPH + H+ + 3-Phospho-D-glycerate
Streptococcus mutans: glyceraldehyde-3-phosphate dehydrogenase (NADP+) (EC 1.2.1.9), gapN (Q59931). Source: Separation and properties of NAD+- and NADP+-dependent glyceraldehyde-3-phosphate dehydrogenases from Streptococcus mutans (PMID 33184).
  - D-Glyceraldehyde 3-phosphate + H2O + NADP+ => H+ + 3-Phospho-D-glycerate + NADPH; inhibited by 3-Phosphohydroxypyruvate
  values for wildtype, pH 8.25, 30.0 °C: Km(D-Glyceraldehyde 3-phosphate) 0.00014 M
Thermoproteus tenax: glyceraldehyde-3-phosphate dehydrogenase (NADP+) (EC 1.2.1.9), gapN (O57693). Source: Structural Basis of allosteric regulation and substrate specificity of the non-phosphorylating glyceraldehyde 3-Phosphate dehydrogenase from Thermoproteus tenax (PMID 15288789).
  - NADP+ + D-Glyceraldehyde 3-phosphate + H2O => NADPH + 3-Phospho-D-glycerate + H+
  - NADP+ + D-Glyceraldehyde 3-phosphate + H2O => 3-Phospho-D-glycerate + NADPH + H+; activated by Glucose 1-phosphate
  - H2O + NADP+ + D-Glyceraldehyde 3-phosphate => 3-Phospho-D-glycerate + H+ + NADPH; activated by Fructose 6-phosphate
  - NADP+ + D-Glyceraldehyde 3-phosphate + H2O => H+ + NADPH + 3-Phospho-D-glycerate; activated by AMP
  - H2O + D-Glyceraldehyde 3-phosphate + NADP+ => H+ + 3-Phospho-D-glycerate + NADPH; activated by ADP
Triticum aestivum: glyceraldehyde-3-phosphate dehydrogenase (NADP+) (EC 1.2.1.9), GAPN (Q8LK61). Source: Non-phosphorylating glyceraldehyde-3-phosphate dehydrogenase is post-translationally phosphorylated in heterotrophic cells of wheat (Triticum aestivum) (PMID 12387887).
  - NADP+ + H2O + D-Glyceraldehyde 3-phosphate => NADPH + 3-Phospho-D-glycerate + H+; tissue endosperm
  - H2O + NADP+ + D-Glyceraldehyde 3-phosphate => H+ + 3-Phospho-D-glycerate + NADPH; tissue leaf
Zea mays: glyceraldehyde-3-phosphate dehydrogenase (NADP+) (EC 1.2.1.9), GPN1 (Q43272). Source: Nonreversible d-Glyceraldehyde 3-Phosphate Dehydrogenase of Plant Tissues (PMID 16658509).
  - NADP+ + D-Glyceraldehyde 3-phosphate + H2O => 3-Phospho-D-glycerate + H+ + NADPH; tissue leaf; rate law Michaelis-Menten; pH 7.7; concentration(D-Glyceraldehyde 3-phosphate) 0 to 5e-05 M, concentration(NADP+) 0.0002 M, Km(D-Glyceraldehyde 3-phosphate) 1.9e-05 M
  - D-Glyceraldehyde 3-phosphate + H2O + NADP+ => NADPH + 3-Phospho-D-glycerate + H+; tissue leaf; rate law Michaelis-Menten; pH 7.7; concentration(D-Glyceraldehyde 3-phosphate) 2.5e-05 M, concentration(NADP+) 0 to 0.0001 M, Km(NADP+) 3.5e-06 M